Pathway figure: Super-enhancers complexes zoom in transcription in cancer
Paper: Super-enhancers complexes zoom in transcription in cancer. MengTing Wang, et al. J Exp Clin Cancer Res. 2023;42:183. PMC10375641, F5
Candidate Homo sapiens genes, from OCR of the figure and alias matching: MYC, NDUFA13, SOX2, MAX, FOS, MIR205HG, LINC01503, EGFR

Caption: SE-associated lncRNA in tumors. Red rectangles represent SEs, black rectangles represent lncRNA, acute-angle arrows represent facilitation, and right-angle arrows represent repression in the figure. (A)SE-lncRNAs are involved in transcriptional regulation and chromatin interactions in cancer. SE-LINC00162 inhibits the transcription of PTTG1IP, hence reducing the expression of PTTG1IP and promoting the proliferation of bladder cancer cells. SE-CCAT1-L, located within a SE and close to MYC, promotes long-range chromatin looping in human colorectal cancers. (B)SE-lncRNAs form a positive feedback loop with TFs in cancer. HCCL5 is overexpressed in human HCC tissues and is regulated by ZEB1 transcription through a SE, while increased HCCL5 exacerbates the EMT phenotype by inducing ZEB1 expression, which creates positive feedback. LncRNA DSCAM-AS1 can interact with YBX1, controls the expression of FOXA1, and advances breast cancer. FOXA1-driven SEs can also transcribe and activate lncRNA DSCAM-AS1 to create a positive feedback loop. (C)SE-lncRNAs act as competing endogenous or Sponging RNAs in cancer. In non-small cell lung cancer samples, SE-lncRNA LINC01503 may competitively bind LASP1 with miR-342-3p. MIR205HG depletes endogenous miR-590-3p leading to increased YAP, cdk1, and cyclin B protein expression in Head and Neck Squamous Cell Carcinoma. (D)SE-lncRNAs are involved in signal transduction pathways in cancer. LncRNA UCA1 expression is positively correlated with SEs and has been identified as a regulator of the Hippo-YAP signaling pathway, highlighting the role of the UCA1-AMOT-YAP signaling axis in ovarian cancer progression. (BLC = Bladder cancer, BRC = Breast cancer, CRC = colorectal cancer, ESCC = esophageal squamous cell carcinoma, HCC = Hepatocellular carcinoma, NSCLC = Non-small cell lung cancer, SCC = Squamous cell carcinoma, OC = Ovarian cancer.)
